Tbc1d25 (MGI:MGI:2444862)
GO-CAM causal activity model. Organism: Mus musculus.

Annotated activities:
- Tbc1d25 has GTPase activator activity [sequence orthology: PMID 16923123]